Organisms with evidence: Arabidopsis thaliana
Source: PlantCyc 17.0

Steps:
1. glutathione + H2O => L-cysteinylglycine + L-glutamate (EC 2.3.2.2)
   enzyme: γ-glutamyltransferase [Arabidopsis thaliana], encoded by AT4G39650; evidence: PMID 17316175. Note: The cDNA (GGT1) encoding γ-glutamyltransferase (syn. γ-glutamyl transpeptidase, EC 2.3.2.2) was identified in Arabidopsis thaliana and its physiological role and impact investigated by means of knock-out mutants. The protein is considered a key enzyme involved in the degradation of glutathione cleaving the γ-peptide bond between glutamate and cysteine. It has been proposed that GGT2 may be involved in the γ-glutamyl cycle and the formation of γ-glutamyl amino acids. In contrast to GGT1 GGT2 is only expressed in special tissues and is limited to the apoplastic portion of developing siliques.
   enzyme: γ-glutamyltransferase [Arabidopsis thaliana], encoded by AT4G29210; located in vacuole; evidence: PMID 17316176, 18768907. Note: The cDNA (GGT4) encoding γ-glutamyltransferase (syn. γ-glutamyl transpeptidase, EC 2.3.2.2) was identified and its physiological role and impact investigated in Arabidopsis thaliana. The protein is considered a key enzyme involved in the degradation of glutathione cleaving the γ-peptide bond between glutamate and cysteine. Although seemingly expressed throughout the plant it has its highest activity in roots. It has been proposed that GGT4 may contribute to xenobiotics metabolism by processing the sequestration and further metabolism of glutathione conjugates. GGT4 is specifically expressed in vacuoles which distinguished it from the apoplastic GGT1 and GGT2. Please note: This gene / enzyme was originally referred to as GGT3 in [PMID 17316176], however, the authors later called it GGT4, in keeping with the nomeclature used in [PMID 17545509, 17561001].
   enzyme: γ-glutamyltransferase [Arabidopsis thaliana], encoded by AT4G39640; evidence: PMID 17316175. Note: The cDNA (GGT1) encoding γ-glutamyltransferase (syn. γ-glutamyl transpeptidase, EC 2.3.2.2) was identified in Arabidopsis thaliana and its physiological role and impact investigated by means of knock-out mutants. The protein is considered a key enzyme involved in the degradation of glutathione cleaving the gamma-peptide bond between glutamate and cysteine. It also mitigates oxidative stress by metabolizing oxidized glutathione (GSSG) in the apoplast. GGT1 is expressed in the whole plant but strongest in leaves. It has been found in the extracellular space bound to cell wall and plasma membrane, predominantly located in vascular tissues such as the phloem.
2. L-cysteinylglycine + H2O => L-cysteine + glycine (EC 3.4.13.18)
   no enzyme is linked to this step in the database

Genes (3): AT4G39650, AT4G29210, AT4G39640

This is the pathway glutathione degradation

Identifier: PWYQT-4432
Pathway class: Reductants
Linked pathways: glutathione -> glutathione biosynthesis
References: PMID 11489184, 15308753, 11997376, 15610346, 2868390, 16665956, 15012285, 17316175, 17316176

Summary:
General background: The tripeptide thiol glutathione (GSH; L-γ-glutamyl-L-cysteinylglycine) is ubiquitous in the vast majority of organisms. It is considered the most abundant low-molecular weight plant thiol reaching concentrations up to 2-3 mM in the cytoplasm [PMID 11489184]. In plants glutathione is linked to many processes, particularly to such involved in protection against a variety of environmental stresses [PMID 15308753]. While the glutathione biosynthesis is well investigated the degradation of glutathione and its physiological role in plants remains less well understood. However, the homeostasis of glutathione appears to be crucial for many pathways including those involved in cellular defense and sulfur metabolism [PMID 11997376]. In contrary to the biosynthesis of glutathione that takes place in the cytoplasma [PMID 15610346] the degradation of glutathione has been shown to occur in the apoplastic space [PMID 17316175] and/or the vacuole [PMID 17316176] indicating a rescue mechanism of valuable compounds. Therefore the degradation of glutathione has been proposed as a mean to provide for the γ-glutamyl cycle, hence forming γ-glutamyl amino acids that can be recycled and transferred back into the cell. The ability of γ-glutamyltransferases (GGT's) to transfer the γ-glutamyl group of glutathione to a diversity of acceptors [PMID 2868390] provides the metabolic tool to both degrade glutathione and form a variety of γ-glutamyl amino acid and cysteinylglycine. It has been proposed that GGT's may contribute to xenobiotics metabolism by processing the sequestration and further metabolism of glutathione conjugates [PMID 17316176] similar to the detoxifying role of GHS S-transferases forming less reactive or storage conjugates [PMID 16665956] [PMID 15012285]. About the pathway: The degradation of glutathione in this pathway is carried out by two enzymes, the γ-glutamyltransferase (syn. γ-glutamyl transpeptidase) and an extracellular dipeptidase that has not yet been characterized in Arabidopsis. As a result the amino acids L-glutamate, L-cystein and glycine are released from glutathione. The first and key-enzymatic step is the cleavage of the γ-peptide bond between glutamate and cysteine within the glutathione molecule. The only enzyme known to catalyze this step, i.e. γ-glutamyltransferase has been identified in Arabidopsis thaliana as a small gene family of four members (GGT1 - 4). While GGT1 - 3 have been shown to exhibit γ-glutamyltransferase activity the fourth member (GGT4, At1g69820) is considered a pseudogene [PMID 17316175]. The three GGT's identified in Arabidopsis are specifically expressed in different tissues indicating a non-redundant role of glutathione degradation within the plants. The apoplastic GGT1 is mostly active in vascular tissues such as phloem and does not overlap with the second apoplastic GGT2 that is limited to developing siliques [PMID 17316175]. The remaining GGT3 has been shown to be active in the central vacuole, thus covering a different part of the cell for glutathione degradation [PMID 17316176]. For all three GGT's (beside the degradation of glutathione) various involvements in cell processes have been proposed such as mitigating oxidative stress by metabolizing oxidized glutathione (GSSG) (GGT1), γ-glutamyl cycle and the formation of γ-glutamyl amino acids (GGT2) and contribution to xenobiotics metabolism (GGT3) but overall the physiological function of the GGT enzymes in plants remains largely unknown.
